A KEGG ortholog group

## Reactions catalysed
- Protein N(pi)-phospho-L-histidine + D-Glucose <=> Protein histidine + alpha-D-Glucose 6-phosphate (R02738)
- alpha,alpha-Trehalose + Protein N(pi)-phospho-L-histidine <=> alpha,alpha'-Trehalose 6-phosphate + Protein histidine (R02780)
- Protein N(pi)-phospho-L-histidine + Maltose <=> Protein histidine + Maltose 6'-phosphate (R04111)
- Protein N(pi)-phospho-L-histidine + Salicin <=> Protein histidine + Salicin 6-phosphate (R04394)
- Protein N(pi)-phospho-L-histidine + Arbutin <=> Protein histidine + Arbutin 6-phosphate (R05132)
- Protein N(pi)-phospho-L-histidine + N-Acetyl-D-glucosamine <=> Protein histidine + N-Acetyl-D-glucosamine 6-phosphate (R05199)
- N-Acetylmuramate + Protein N(pi)-phospho-L-histidine <=> N-Acetylmuramic acid 6-phosphate + Protein histidine (R08559)

## Pathways
- Glycolysis / Gluconeogenesis (map00010)
- Starch and sucrose metabolism (map00500)
- Amino sugar and nucleotide sugar metabolism (map00520)
- Metabolic pathways (map01100)
- Biofilm formation - Escherichia coli (map02026)
- Phosphotransferase system (PTS) (map02060)
- Biofilm formation - Vibrio cholerae (map05111)

## Functional classification
- KEGG Orthology (KO) > Brite Hierarchies > Protein families: signaling and cellular processes > Transporters
- Transporters > Phosphotransferase system (PTS) > Enzyme II > Glucose-specific II component
- Transporters > Phosphotransferase system (PTS) > Enzyme II > N-Acetylglucosamine-specific II component
- Transporters > Phosphotransferase system (PTS) > Enzyme II > Maltose/glucose-specific II component
- Transporters > Phosphotransferase system (PTS) > Enzyme II > Beta-glucoside (arbutin/salicin/cellobiose)-specific II component
- Transporters > Phosphotransferase system (PTS) > Enzyme II > Trehalose-specific II component
- Transporters > Phosphotransferase system (PTS) > Enzyme II > N-Acetylmuramic acid-specific II component
- Transporters > Phosphotransferase system (PTS) > Enzyme II > Alpha-glucoside-specific II component

Name of this ortholog: sugar PTS system EIIA component
KEGG ortholog K02777
Symbol: crr
EC: 2.7.1.-

## Genes in model organisms
- Escherichia coli K-12 MG1655: crr
- Bacillus subtilis subsp. subtilis 168: ypqE, yyzE

## Cross-references
- COG: COG2190
- GO: 0008982 0090563
- TC: 4.A.1.1.1

## References
- De Reuse H and Danchin A. The ptsH, ptsI, and crr genes of the Escherichia coli phosphoenolpyruvate-dependent phosphotransferase system: a complex operon with several modes of transcription. J Bacteriol 170:3827-37 (1988) PMID:2457575
- Dahl U et al. Identification of a phosphotransferase system of Escherichia coli required for growth on N-acetylmuramic acid. J Bacteriol 186:2385-92 (2004) doi:10.1128/JB.186.8.2385-2392.2004
